A drug

Properties
* Formula: C14H20N2O
* Exact mass: 232.1576
* Mol weight: 232.32

Efficacy
* Anesthetic (local)

Interactions
* Drug interaction

Class
* Neuropsychiatric agent
* DG02030  Anesthetics
* DG01675  Local anesthetic
* DG01673  Amide type local anesthetic

The drug described above: Pyrrocaine (USAN/INN)
KEGG drug D05665

Classification
* Drug groups > Neuropsychiatric agent > DG02030  Anesthetics > DG01675  Local anesthetic > DG01673  Amide type local anesthetic

Cross-references
* CAS: 2210-77-7
* PubChem: 47207326
* LigandBox: D05665
* NIKKAJI: J7.363F
